indole-3-acetate inactivation IV

Organisms with evidence: Arabidopsis thaliana
Source: MetaCyc

Steps:
1. (indol-3-yl)acetate + H2O + an oxidized unknown electron carrier => 2-oxoindole-3-acetate + a reduced unknown electron carrier (RXN-3181)
   enzyme: indole-3-acetic acid oxidase, gene not recorded
2. (indol-3-yl)acetate + L-aspartate + ATP => H+ + (indol-3-yl)acetyl-L-aspartate + AMP + diphosphate (EC 6.3.-.-; RXN-2946)
   enzyme: indole-3-acetyl-aspartate synthetase [Arabidopsis thaliana], encoded by GH3.17 (At1g28130), GH3.6 (At5g54510), GH3.5 (At4g27260)
   enzyme: indole-3-acetyl-aspatate synthetase [Arabidopsis thaliana], encoded by GH3.4 (At1g59500), GH3.2, GH3.3
   enzyme: indole-3-acetyl-asparate synthetase, gene not recorded (protein indole-3-acetyl amido synthetase)
   enzyme: indole-3-acetyl-aspartate synthetase, gene not recorded (protein indole-3-acetyl-amido synthetase)
3. (indol-3-yl)acetyl-L-aspartate => (2-oxindol-3-yl)acetyl-L-aspartate (RXN-3184)
   no enzyme is linked to this step in the database
4. 2-oxoindole-3-acetate + a glucosylated D-glucose acceptor => 1-(2-oxindole-3-acetyl)-β-D-glucose + a non glucosylated D-glucose acceptor (EC 2.4.1.-; RXN-9088)
   no enzyme is linked to this step in the database
   follows step 1

Genes (6): GH3.17, GH3.4, GH3.6, GH3.5, GH3.2, GH3.3

Identifier: PWY-2021
Synonyms: IAA inactivation IV; indole-3-acetic acid inactivation IV
Pathway class: Indole-3-acetate Inactivation
Expected taxonomic range: Magnoliopsida
